palmidrol
Salmo salar, Comparative Toxicogenomics Database, MeSH C005958

Effects on cell and tissue processes:
- [Dichlorodiphenyl Dichloroethylene affects lipid metabolic process] which results in increased abundance of palmidrol, in Hepatocytes, Cells, Cultured (PMID 29148584)
- [Glyphosate results in decreased regulation of cellular metabolic process] which results in increased abundance of palmidrol, in Hepatocytes (PMID 35429611)
